MNXR205613: reaction in the MetaNetX namespace

Reaction: UDP + 3-hydroxykynurenine-O-beta-D-glucoside = UDP-alpha-D-glucuronate + L-kynurenine
Not balanced or not checked.
Compounds:
- UDP (MNXM1102128; chebi:58223), C9H11N2O12P2, charge -3, SMILES O=C1C=CN([C@@H]2O[C@H](COP(=O)([O-])OP(=O)([O-])[O-])[C@@H](O)[C@H]2O)C(=O)N1
- 3-hydroxykynurenine-O-beta-D-glucoside (MNXM163184; biggM:CE2095), C16H22N2O9, charge 0, SMILES NC1=C(C(=O)C[C@@H]([NH3+])C(=O)[O-])C=CC=C1O[C@H]1O[C@@H](CO)[C@@H](O)[C@@H](O)[C@H]1O
- UDP-alpha-D-glucuronate (MNXM1104890; chebi:58052), C15H19N2O18P2, charge -3, SMILES O=C1C=CN([C@@H]2O[C@H](COP(=O)([O-])OP(=O)([O-])O[C@H]3O[C@H](C(=O)[O-])[C@@H](O)[C@H](O)[C@H]3O)[C@@H](O)[C@H]2O)C(=O)N1
- L-kynurenine (MNXM733142; chebi:57959), C10H12N2O3, charge 0, SMILES NC1=CC=CC=C1C(=O)C[C@H]([NH3+])C(=O)[O-]

The same reaction in each source database:
- VMH HMR_6720: 2 h + L-kynurenine + UDP-D-glucuronate => UDP + 3-hydroxykynurenine-O-beta-D-glucoside
